Causal activity model. Organism: Homo sapiens.

1. RNA sequestering activity, enabled by ADARB2 [direct assay: PMID 28167531]
   input: GRIA2 [PMID 28167531]
   occurs in: nucleolus [GO_REF:0000033]
   part of: negative regulation of mRNA modification [PMID 10836796]
   removes input for (-) step 2 (ADARB1 double-stranded RNA adenosine deaminase activity) [direct assay: PMID 10836796]

2. double-stranded RNA adenosine deaminase activity, enabled by ADARB1 [direct assay: PMID 32220291]
   input: GRIA2 [PMID 32220291]
   occurs in: nucleolus [PMID 21289159]
   part of: mRNA modification [PMID 18178553]
   indirectly negatively regulates (-) step 3 (GRIA2 glutamate-gated receptor activity) [direct assay, sequence similarity: GO_REF:0000024, PMID 28167531]

3. glutamate-gated receptor activity, enabled by GRIA2 [direct assay: PMID 20614889]
   calcium(2+) => calcium(2+) [PMID 20614889]
   occurs in: postsynaptic density membrane [GO_REF:0000033]
   part of: synaptic transmission, glutamatergic [GO_REF:0000033]

Gene products: ADARB1, ADARB2, GRIA2

Model: Inhibition of ADARB1-mediated RNA editing by ADARB2/ADAR3 (Human).